# C1b-C2b:*-*:C5a+C6a-C2y+C6a; C5a-C2y:*-*:C1b+C2b+O5a-C2b+C2x+O7x; C6a-C7x:O6a+*-*+O7x:C2c+O6a-C2y+O6a; O5a-O7x:*-C7x:C5a-C2y
KEGG reaction class RC02675 (atom-type changes at the reaction centre, the different atoms and the matched atoms)

[Substrate-product pairs]
- cis-2-Chloro-4-carboxymethylenebut-2-en-1,4-olide / 2-Chloromaleylacetate

[Reactions]
- cis-2-Chloro-4-carboxymethylenebut-2-en-1,4-olide + H2O <=> 2-Chloromaleylacetate (R05511)

[Pathways]
- Chlorocyclohexane and chlorobenzene degradation (rn00361)
- Metabolic pathways (rn01100)
- Microbial metabolism in diverse environments (rn01120)

[Orthologs]
- carboxymethylenebutenolidase [EC:3.1.1.45] (K01061)
